# L-lactate dehydrogenase [cytochrome] (lldD, b3605, UniProt P33232)

Organism: Escherichia coli K-12 MG1655
EC: 1.1.-.-
General function: Involved in catalytic activity
Specific function: (S)-lactate + 2 ferricytochrome c = pyruvate + 2 ferrocytochrome c + 2 H(+)

## Pathways
L-lactaldehyde degradation (aerobic) (PW002073); fucose and rhamnose degradation (PW000826); methylglyoxal degradation IV (PW002078)

## Reactions
L-Lactic acid + 2 Ferricytochrome c + Ferricytochrome c <=> Pyruvic acid + 2 Ferrocytochrome c + 2 Hydrogen ion + Ferrocytochrome c
L-Lactic acid + oxidized electron acceptor => Reduced acceptor + Pyruvic acid
L-Lactic acid + oxidized electron acceptor => Pyruvic acid + reduced electron acceptor
an oxidized electron acceptor + L-Lactic acid => a reduced electron acceptor + Pyruvic acid
L-Lactic acid + Menaquinone 8 => Menaquinol 8 + Pyruvic acid

## Metabolites
Ferricytochrome c; Ferrocytochrome c; Hydrogen ion; L-Lactic acid; Menaquinol 8; Pyruvic acid; Ubiquinol-8; Ubiquinone-8

## Gene Ontology
Function: binding; catalytic activity; FMN binding; L-lactate dehydrogenase (cytochrome) activity; lactate dehydrogenase activity; nucleotide binding; oxidoreductase activity; oxidoreductase activity, acting on CH-OH group of donors
Process: carboxylic acid metabolic process; cellular metabolic process; lactate metabolic process; metabolic process; monocarboxylic acid metabolic process; organic acid metabolic process; oxidation reduction; oxoacid metabolic process

## References
PMID 9278503, PMID 8407843, PMID 16738553, PMID 8041620